iKS1317 (BioModels BIOMD0000001087): Lipoic acid metabolism
Organism: an unnamed organism
3 reactions and 2 genes.
The model assigns no subsystems; reactions are grouped by the KEGG pathway of their KEGG reaction, so a group may be only a fragment of its pathway.

1. Lipoate-ATP adenylate transferase (LIPATPT), EC 6.3.1.20
   ATP + Lipoate => lipoyl-AMP + Diphosphate  (cytoplasm)
   Genes: SC1A6.12c [SCO6423]

2. Lipoyl-adenylate protein ligase (LIPAMPL), EC 6.3.1.20
   lipoyl-AMP => AMP + H+ + Protein N6-(lipoyl)lysine  (cytoplasm)
   Genes: SC1A6.12c [SCO6423]

3. Lipoyl(octanoyl) transferase (LIPOCT), EC 2.3.1.181
   H+ + Octanoyl-ACP (n-C8:0ACP) => acyl carrier protein + Protein N6-(octanoyl)lysine  (cytoplasm)
   Genes: lipB [SCO2193]

Genes: SC1A6.12c, lipB